Rhubarb (JP18)
KEGG drug D06756
Also called: Powdered rhubarb (JP18); Rhubarb (TN)

Properties
- Source: Rheum palmatum, Rheum tanguticum, Rheum officinale, Rheum coreanum
- Component: Sennoside A, Sennoside B, (Sennoside C | Sennoside D | Sennoside E, F), Rhein, Aloe-emodin, Emodin, Physcion, Chrysophanol, Stilbene glycoside, Naphthalene glycoside, Chromones, Phenylbutanone glycoside, Rhatannin, Fatty acids, Rheinosides

Efficacy
- Laxative

Classification
- Therapeutic category of drugs in Japan > 5  Crude drugs and Chinese medicine formulations > 51  Crude drugs > 510  Crude drugs > 5100  Crude drugs
- Classification of Japanese OTC drugs > Agents for digestive organs > 17 Cathartics
- Risk category of Japanese OTC drugs > Second-class OTC drugs > Crude drugs > Rhubarb
- Risk category of Japanese OTC drugs > Third-class OTC drugs > Crude drugs > Rhubarb
- Traditional Chinese Medicine in Japan > Crude drugs > Purgative drugs > Purgative drugs
- Traditional Chinese Medicine in Japan > Crude drugs > Drugs for clearing heat > Drugs for clearing heat
- Crude drugs > Dicot plants: others > Polygonaceae (buckwheat family)
- Drugs listed in the Japanese Pharmacopoeia > Crude drugs

Comment
- Polygonaceae (buckwheat family) Rheum rhabarbarum rhizome
- Major component: Sennoside
- Therapeutic category: 5100
- Product: D06756<JP>
- Product (mixture): D08711<JP>

Cross-references
- PubChem: 47208407
